EC 1.14.14.154: sterol 14alpha-demethylase (BRENDA) (part 5 of 8)
Reaction: a 14alpha-formylsteroid + [reduced NADPH-hemoprotein reductase] + O2 = a DELTA14-steroid + formate + [oxidized NADPH-hemoprotein reductase] + H2O

Maurice, H.; Tuarira, E.; Mwambete, K. Virtual high screening throughput and design of 14alpha-lanosterol demethylase inhibitors against Mycobacterium tuberculosis (2009), Afr. J. Biotechnol., 8, 3072-3078.
Organisms: Mycobacterium tuberculosis, Mycobacterium tuberculosis H37Rv
Protein: cyp51 (P9WPP9) [Mycobacterium tuberculosis, Mycobacterium tuberculosis H37Rv]
Inhibitors (-): clomiphene (interacts with heme, is less potent than azoles) [Mycobacterium tuberculosis]; fluconazole [Mycobacterium tuberculosis]; glafenine (interacts with heme, shows no potency which may arise from its hydrophilic nature which lower its up-take and capacity to reach the target enzyme) [Mycobacterium tuberculosis]; ketoconazole (residues lining the ketoconazole pocket include Ala397 and Ala398, Arg389 and Arg393, Asp377, Glu308, Gly390, Ile401, Leu311 and Leu315, Lys312, Phe387, Pro386, Trp382 and Trp384) [Mycobacterium tuberculosis]; miconazole [Mycobacterium tuberculosis]; the aromatic moieties of drugs where aligning to phenylalanine and tyrosine residues that lines the hydrophobic part of the binding pocket which is itself generally hydrophobic [Mycobacterium tuberculosis]; N-{2-[4-(acetylamino)phenyl]ethyl}-2-[1-(4-chlorobenzoyl)-5-methoxy-2-methyl-1H-indol-3-yl]acetamide (interacts with heme) [Mycobacterium tuberculosis]; rottlerin (interacts with heme) [Mycobacterium tuberculosis]; SPSM1 (interacts with heme) [Mycobacterium tuberculosis]
Names used: 14alpha-lanosterol demethylase [Mycobacterium tuberculosis]; CYP51 [Mycobacterium tuberculosis]

Parker, J.E.; Merkamm, M.; Manning, N.J.; Pompon, D.; Kelly, S.L.; Kelly, D.E. Differential azole antifungal efficacies contrasted using a Saccharomyces cerevisiae strain humanized for sterol 14 alpha-demethylase at the homologous locus (2008), Antimicrob. Agents Chemother., 52, 3597-3603.
Organisms: Homo sapiens, Saccharomyces cerevisiae, Saccharomyces cerevisiae BY4741
Protein: CYP51A1 (Q16850) [Homo sapiens]
Substrates and products: lanosterol + [reduced NADPH-hemoprotein reductase] + O2 -> ? + [oxidized NADPH-hemoprotein reductase] + H2O [Saccharomyces cerevisiae, Homo sapiens, Saccharomyces cerevisiae BY4741]
Inhibitors (-): clotrimazole [Homo sapiens, Saccharomyces cerevisiae]; econazole [Homo sapiens, Saccharomyces cerevisiae]; fluconazole [Homo sapiens, Saccharomyces cerevisiae]; itraconazole [Homo sapiens, Saccharomyces cerevisiae]; ketoconazole [Homo sapiens, Saccharomyces cerevisiae]; miconazole [Homo sapiens, Saccharomyces cerevisiae]; humanized yeast strain as compared to the parental yeast strain shows up to 1000fold reduced susceptibility to the orally active azole drugs and reduced effectiveness for the topical drugs [Homo sapiens]; the parental yeast strain as compared to humanized yeast strain shows up to 1000fold higher susceptibility to the orally active azole drugs [Saccharomyces cerevisiae]; voriconazole (displays the greatest specificity) [Homo sapiens, Saccharomyces cerevisiae]
Localisation: membrane [Homo sapiens]; microsome [Homo sapiens]
Cloning: expressed in Saccharomyces cerevisiae BY4741 under the control of the yeast CYP51 promoter [Homo sapiens]
Application: drug development (the humanized yeast strain provides a useful tool for initial specificity testing for new drugs targeting CYP51 and clearly differentiates azole antifungals in a side-by-side comparison) [Homo sapiens]
Names used: CYP51 [Saccharomyces cerevisiae, Homo sapiens]; Erg11p [Saccharomyces cerevisiae, Homo sapiens]

Sheng, C.; Miao, Z.; Ji, H.; Yao, J.; Wang, W.; Che, X.; Dong, G.; Lue, J.; Guo, W.; Zhang, W. Three-dimensional model of lanosterol 14 alpha-demethylase from Cryptococcus neoformans: active-site characterization and insights into azole binding (2009), Antimicrob. Agents Chemother., 53, 3487-3495.
Organisms: Cryptococcus neoformans
Protein: Q870D1
Substrates and products: 24(28)-methylene-24,25-dihydrolanosterol + [reduced NADPH-hemoprotein reductase] + O2 -> 4,4-dimethyl-ergosta-8,14,24(28)-trien-3beta-ol + formate + [oxidized NADPH-hemoprotein reductase] + H2O
Metals and ions: Iron
Activators (+): active site with four functional regions
Inhibitors (-): albaconazole (lower interaction energies with CYP51 than those of voriconazole); fluconazole (is bound to the active site of CYP51 through the formation of a coordination bond with the iron of the heme group (the P1 subsite). The difluorophenyl group of fluconazole points toward substrate access channel 1 (the BC loop) and forms a hydrophobic interaction with Met153 and the alkyl group of Lys157 (the P3 subsite). Another triazolyl ring of fluconazole attached to C-3 has a preferable orientation toward substrate access channel 2 (the FG loop) and forms indirect nonbonding interactions with the surrounding residues, lined with Leu134, Phe240, Met316, Ile386, and Ile529 (the P4 subsite). The hydroxyl group attached to C-2 is important for antifungal activity, but no interaction between this hydroxyl group and the active site of CYP51); itraconazole (lowest interaction energies with CYP51); posaconazole (lowest interaction energies with CYP51); ravuconazole (thiazole ring interacts with the side chain of Tyr131, Leu134, and Ile389. Besides the hydrophobic interaction with Phe240, Met528, and Ile529, the 4-cyano-phenyl group of ravuconazole can also form a pi-pi stacking interaction with His133); voriconazole (shows higher affinity with CYP51 than fluconazole)
Variants: G484S (azole resistance)
Application: drug development (structural model of CYP51 can be used in azole optimization, virtual screening, or de novo inhibitor design for the discovery of new antifungal agents)
Names used: CYP51

Xu, B.; Wang, C.; Yang, J.; Mao, G.; Zhang, C.; Liu, D.; Tai, P.; Zhou, B.; Xia, G.; Zhang, M. Silencing of mouse hepatic lanosterol 14-alpha demethylase down-regulated plasma low-density lipoprotein cholesterol levels by short-term treatment of siRNA (2008), Biol. Pharm. Bull., 31, 1182-1191.
Organisms: Mus musculus
Inhibitors (-): siRNA (administrated single dose of 10 microg CYP51-siRNAs for 48 h results in significantly depletion of CYP51 mRNA in liver of mice fed on normal diet (from 40 to 60%). Exerts inhibition in a dose dependent manner (from 26% in 5 microg to 40% in 20 microg). Most inhibitive effect from day 3 to day 6 (over 50%) after treatment. Six days after administration of 30 microg CYP51-siRNAs (20 microg on day 0 and 10 microg on day 3), CYP51 mRNA and protein levels are significantly knocked down in mice liver. Low-density lipoprotein receptor expression is significantly elevated compared with controls in hepatic cells after CYP51-siRNAs. As a consequence, about 50% of sera low-density lipoprotein cholesterol are significantly reduced. Effect on low-density lipoprotein receptor increase and low-density lipoprotein cholesterol reduction lasts 8 days after a single 20 microg CYP51-siRNAs injection. CYP51-siRNAs can not cause any fatty liver compared with buffer-group and do not interfere with mice ovulation)
Function: physiological function (cholesterol levels link-modulation system between cholesterol synthetic pathway through CYP51 and cholesterol transport pathway through low-density lipoprotein receptor in vivo)
Source tissue: liver; lung
Names used: CYP51; lanosterol 14-alpha demethylase

Kitahama, Y.; Nakamura, M.; Yoshida, Y.; Aoyama, Y. The construction and characterization of self-sufficient lanosterol 14-demethylase fusion proteins consisting of yeast CYP51 and its reductase (2009), Biol. Pharm. Bull., 32, 558-563.
Organisms: Saccharomyces cerevisiae
Protein: ERG11 (P10614)
Substrates and products: lanosterol + NADPH + O2 -> 4,4-dimethylcholesta-8,14,24-trien-3-ol + NADP+ + H2O (artificial fused enzymes have comparable activity to the reconstituted system. Reduction of CYP51 both in the fused enzyme and the reconstituted system is biphasic and consisted of an initial fast phase followed by a slow phase)
Inhibitors (-): ketoconazole
KM: 0.004 mM for lanosterol (fusion protein CYP51 (F1) consisting of the ORF of modified CYP51, a linker region containing the amino acid sequence S-T, and DELTA41 P450 reductase); 0.0044 mM for lanosterol (fusion protein CYP51 (F2) consisting of the ORF of modified CYP51, a linker region containing the amino acid sequence S-T-E-Q-S-A-K-K-V-R-K-K-A, and DELTA55 P450 reductase); 0.005 mM for lanosterol (ORF of modified CYP51)
Cloning: CYP51 cDNA cloned with pBluescript KS-. Self sufficient lanosterol 14-demethylase fusion proteins by using yeast CYP51 and P450 reductase, expressed in Escherichia coli
Purification: to homogeneity
Names used: CYP51; lanosterol 14-demethylase

Ming, Z.H.; Xu, S.Z.; Zhou, L.; Ding, M.W.; Yang, J.Y.; Yang, S.; Xiao, W.J. Organocatalytic synthesis and sterol 14alpha-demethylase binding interactions of enantioriched 3-(1H-1,2,4-triazol-1-yl)butyl benzoates (2009), Bioorg. Med. Chem. Lett., 19, 3938-3940.
Organisms: Penicillium digitatum
Cofactors: cytochrome P450
Metals and ions: Iron
Inhibitors (-): (R)-3-(1H-1,2,4-triazol-1-yl)butyl 2-chlorobenzoate (exhibits stronger binding activities than triadimefon but lower binding activities than diniconazole); (R)-3-(1H-1,2,4-triazol-1-yl)butyl 3-chlorobenzoate (affinity with purified CYP51 is very low, exhibits lower binding activities than triadimefon and diniconazole); (R)-3-(1H-1,2,4-triazol-1-yl)butyl 4-chlorobenzoate (exhibits stronger binding activities than triadimefon but lower binding activities than diniconazole); (R)-3-(1H-1,2,4-triazol-1-yl)butyl 4-methylbenzoate (affinity with purified CYP51 is very tight, shows the best binding activities, exhibits stronger binding activities than triadimefon but lower binding activities than diniconazole; no binding affinity with purified CYP51); (R)-3-(1H-1,2,4-triazol-1-yl)butyl benzoate (exhibits lower binding activities than triadimefon and diniconazole); (R,S)-3-(1H-1,2,4-triazol-1-yl)butyl 2,4-dichlorobenzoate (exhibits binding activities than triadimefon but lower binding activities than diniconazole); (R,S)-3-(1H-1,2,4-triazol-1-yl)butyl 2-chlorobenzoate (exhibits lower binding activities than triadimefon and diniconazole); (R,S)-3-(1H-1,2,4-triazol-1-yl)butyl 3-chlorobenzoate (exhibits stronger binding activities than triadimefon but lower binding activities than diniconazole); (R,S)-3-(1H-1,2,4-triazol-1-yl)butyl 4-chlorobenzoate (exhibits lower binding activities than triadimefon and diniconazole); (R,S)-3-(1H-1,2,4-triazol-1-yl)butyl 4-methylbenzoate (affinity with purified CYP51 is very low, exhibits lower binding activities than triadimefon and diniconazole); (R,S)-3-(1H-1,2,4-triazol-1-yl)butyl benzoate (exhibits lower binding activities than triadimefon and diniconazole); (S)-3-(1H-1,2,4-triazol-1-yl)butyl 2,4-dichlorobenzoate (affinity with purified CYP51 is very tight, exhibits stronger binding activities than triadimefon but lower binding activities than diniconazole); (S)-3-(1H-1,2,4-triazol-1-yl)butyl 2-chlorobenzoate (exhibits stronger binding activities than triadimefon but lower binding activities than diniconazole); (S)-3-(1H-1,2,4-triazol-1-yl)butyl 3-chlorobenzoate (affinity with purified CYP51 is very tight, exhibits stronger binding activities than triadimefon but lower binding activities than diniconazole); (S)-3-(1H-1,2,4-triazol-1-yl)butyl 4-chlorobenzoate (exhibits binding activities than triadimefon but lower binding activities than diniconazole); (S)-3-(1H-1,2,4-triazol-1-yl)butyl benzoate (exhibits lower binding activities than triadimefon and diniconazole); 3-(1H-1,2,4-triazol-1-yl)butyl 4-fluorobenzoate; 3-(1H-1,2,4-triazol-1-yl)butyl 4-methoxybenzoate; diniconazole; triadimefon
Cloning: expressed in Escherichia coli
Names used: CYP51

Chai, X.; Zhang, J.; Hu, H.; Yu, S.; Sun, Q.; Dan, Z.; Jiang, Y.; Wu, Q. Design, synthesis, and biological evaluation of novel triazole derivatives as inhibitors of cytochrome P450 14alpha-demethylase (2009), Eur. J. Med. Chem., 44, 1913-1920.
Organisms: Aspergillus fumigatus, Candida parapsilosis, Candida tropicalis, Cryptococcus neoformans, Nannizzia gypsea, Pichia kudriavzevii, Trichophyton rubrum, Candida albicans, Candida albicans ATCC 7661
Protein: strain ATCC7661 [Candida albicans, Candida albicans ATCC 7661]
Inhibitors (-): 1-(1H-1,2,4-triazole-1-yl)-2-(2,4-difluorophenyl)-3-[N-allyl-N-(2,4-dichlorobenzyl)-amino]-2-propanol (exhibits higher activity than fluconazole) [Candida parapsilosis, Candida tropicalis, Pichia kudriavzevii, Trichophyton rubrum]; 1-(1H-1,2,4-triazole-1-yl)-2-(2,4-difluorophenyl)-3-[N-allyl-N-(2-bromobenzyl)-amino]-2-propanol (exhibits higher activity than fluconazole) [Candida albicans, Candida parapsilosis, Candida tropicalis, Cryptococcus neoformans, Nannizzia gypsea, Pichia kudriavzevii, Trichophyton rubrum]; 1-(1H-1,2,4-triazole-1-yl)-2-(2,4-difluorophenyl)-3-[N-allyl-N-(2-chlorobenzyl)-amino]-2-propanol (exhibits higher activity than fluconazole) [Candida albicans, Candida parapsilosis, Candida tropicalis, Cryptococcus neoformans, Nannizzia gypsea, Pichia kudriavzevii, Trichophyton rubrum]; 1-(1H-1,2,4-triazole-1-yl)-2-(2,4-difluorophenyl)-3-[N-allyl-N-(2-fluorobenzyl)-amino]-2-propanol (exhibits higher activity than fluconazole) [Candida albicans, Candida parapsilosis, Candida tropicalis, Cryptococcus neoformans, Nannizzia gypsea, Pichia kudriavzevii, Trichophyton rubrum]; 1-(1H-1,2,4-triazole-1-yl)-2-(2,4-difluorophenyl)-3-[N-allyl-N-(2-methylbenzyl)-amino]-2-propanol (exhibits higher activity than fluconazole) [Candida albicans, Candida parapsilosis, Candida tropicalis, Cryptococcus neoformans, Nannizzia gypsea, Pichia kudriavzevii, Trichophyton rubrum]; 1-(1H-1,2,4-triazole-1-yl)-2-(2,4-difluorophenyl)-3-[N-allyl-N-(3-chlorobenzyl)-amino]-2-propanol (exhibits higher activity than fluconazole) [Candida albicans, Candida parapsilosis, Candida tropicalis, Cryptococcus neoformans, Nannizzia gypsea, Pichia kudriavzevii, Trichophyton rubrum]; 1-(1H-1,2,4-triazole-1-yl)-2-(2,4-difluorophenyl)-3-[N-allyl-N-(3-fluorobenzyl)-amino]-2-propanol (exhibits higher activity than fluconazole) [Candida albicans, Candida parapsilosis, Candida tropicalis, Cryptococcus neoformans, Nannizzia gypsea, Pichia kudriavzevii, Trichophyton rubrum]; 1-(1H-1,2,4-triazole-1-yl)-2-(2,4-difluorophenyl)-3-[N-allyl-N-(4-bromobenzyl)-amino]-2-propanol (exhibits higher activity than fluconazole) [Candida albicans, Candida parapsilosis, Candida tropicalis, Cryptococcus neoformans, Nannizzia gypsea, Pichia kudriavzevii, Trichophyton rubrum]; 1-(1H-1,2,4-triazole-1-yl)-2-(2,4-difluorophenyl)-3-[N-allyl-N-(4-chlorobenzyl)-amino]-2-propanol (exhibits higher activity than fluconazole) [Candida albicans, Candida parapsilosis, Candida tropicalis, Cryptococcus neoformans, Nannizzia gypsea, Pichia kudriavzevii, Trichophyton rubrum]; 1-(1H-1,2,4-triazole-1-yl)-2-(2,4-difluorophenyl)-3-[N-allyl-N-(4-ethylbenzyl)-amino]-2-propanol (exhibits higher activity than fluconazole) [Candida albicans, Candida tropicalis, Cryptococcus neoformans, Nannizzia gypsea, Pichia kudriavzevii, Trichophyton rubrum]; 1-(1H-1,2,4-triazole-1-yl)-2-(2,4-difluorophenyl)-3-[N-allyl-N-(4-fluorobenzyl)-amino]-2-propanol (exhibits higher activity than fluconazole) [Candida albicans, Candida parapsilosis, Candida tropicalis, Cryptococcus neoformans, Nannizzia gypsea, Pichia kudriavzevii, Trichophyton rubrum]; 1-(1H-1,2,4-triazole-1-yl)-2-(2,4-difluorophenyl)-3-[N-allyl-N-(4-methylbenzyl)-amino]-2-propanol (exhibits higher activity than fluconazole) [Candida albicans, Candida parapsilosis, Candida tropicalis, Cryptococcus neoformans, Nannizzia gypsea, Pichia kudriavzevii, Trichophyton rubrum]; 1-(1H-1,2,4-triazole-1-yl)-2-(2,4-difluorophenyl)-3-[N-allyl-N-(4-nitrobenzyl)-amino]-2-propanol (exhibits higher activity than fluconazole) [Candida albicans, Candida parapsilosis, Candida tropicalis, Cryptococcus neoformans, Nannizzia gypsea, Pichia kudriavzevii, Trichophyton rubrum]; 1-(1H-1,2,4-triazole-1-yl)-2-(2,4-difluorophenyl)-3-[N-allyl-N-benzyl-amino]-2-propanol (exhibits higher activity than fluconazole) [Candida albicans, Candida parapsilosis, Candida tropicalis, Cryptococcus neoformans, Nannizzia gypsea, Pichia kudriavzevii, Trichophyton rubrum]; 3-nitrophenyl-4-((allyl[2-(2,4-difluorophenyl)-2-hydroxy-3-(1H-1,2,4-triazol-1-yl)-propyl]-amino)-methyl)-benzoate (exhibits higher activity than fluconazole) [Candida albicans]
Inhibitors (-): 3-nitrophenyl-4-((allyl[2-(2,4-difluorophenyl)-2-hydroxy-3-(1H-1,2,4-triazol-1-yl)-propyl]-amino)-methyl)-benzoate [Candida tropicalis]; 4-(propoxycarbonyl)-phenyl-[4-((allyl[2-(2,4-difluorophenyl)-2-hydroxy-3-(1H-1,2,4-triazol-1-yl)propyl]amino)methyl)]benzoate (exhibits higher activity than fluconazole) [Candida parapsilosis]; 4-(propoxycarbonyl)-phenyl-[4-((allyl[2-(2,4-difluorophenyl)-2-hydroxy-3-(1H-1,2,4-triazol-1-yl)propyl]amino)methyl)]benzoate [Candida tropicalis]; 4-chlorophenyl-4-((allyl[2-(2,4-difluorophenyl)-2-hydroxy-3-(1H-1,2,4-triazol-1-yl)-propyl]-amino)-methyl)-benzoate (exhibits activity than fluconazole) [Nannizzia gypsea]; 4-nitrophenyl-4-((allyl[2-(2,4-difluorophenyl)-2-hydroxy-3-(1H-1,2,4-triazol-1-yl)-propyl]-amino)-methyl)-benzoate (exhibits higher activity than fluconazole) [Candida albicans, Pichia kudriavzevii]; 4-nitrophenyl-4-((allyl[2-(2,4-difluorophenyl)-2-hydroxy-3-(1H-1,2,4-triazol-1-yl)-propyl]-amino)-methyl)-benzoate (exhibits activity than fluconazole) [Nannizzia gypsea]; Amphotericin B [Candida albicans, Candida parapsilosis, Candida tropicalis, Cryptococcus neoformans, Nannizzia gypsea, Pichia kudriavzevii, Trichophyton rubrum]; butyl-4-((allyl[2-(2,4-difluorophenyl)-2-hydroxy-3-(1H-1,2,4-triazole-1-yl)-propyl]-amino)-methyl)-benzoate (exhibits higher activity than fluconazole) [Candida albicans, Pichia kudriavzevii, Trichophyton rubrum]; ethyl-4-((allyl[2-(2,4-difluorophenyl)-2-hydroxy-3-(1H-1,2,4-triazole-1-yl)-propyl]-amino)-methyl)-benzoate (exhibits higher activity than fluconazole) [Candida albicans, Pichia kudriavzevii, Trichophyton rubrum]; ethyl-4-((allyl[2-(2,4-difluorophenyl)-2-hydroxy-3-(1H-1,2,4-triazole-1-yl)-propyl]-amino)-methyl)-benzoate [Candida tropicalis]; ethyl-4-((allyl[2-(2,4-difluorophenyl)-2-hydroxy-3-(1H-1,2,4-triazole-1-yl)-propyl]-amino)-methyl)-benzoate (exhibits activity than fluconazole) [Nannizzia gypsea]; fluconazole (binds to the active site of CYP51 via coordination of the N atom of the triazole nucleus with iron of the heme group) [Candida albicans, Candida parapsilosis, Candida tropicalis, Cryptococcus neoformans, Nannizzia gypsea, Pichia kudriavzevii, Trichophyton rubrum]; isobutyl-4-((allyl[2-(2,4-difluorophenyl)-2-hydroxy-3-(1H-1,2,4-triazole-1-yl)-propyl]-amino)-methyl)-benzoate (exhibits higher activity than fluconazole) [Candida parapsilosis, Nannizzia gypsea, Pichia kudriavzevii, Trichophyton rubrum]; isopropyl-4-((allyl[2-(2,4-difluorophenyl)-2-hydroxy-3-(1H-1,2,4-triazole-1-yl)-propyl]-amino)-methyl)-benzoate (exhibits higher activity than fluconazole) [Candida albicans, Nannizzia gypsea, Pichia kudriavzevii, Trichophyton rubrum]; itraconazole [Aspergillus fumigatus, Candida albicans, Candida parapsilosis, Candida tropicalis, Cryptococcus neoformans, Nannizzia gypsea, Pichia kudriavzevii, Trichophyton rubrum]; ketoconazole [Aspergillus fumigatus, Candida albicans, Candida parapsilosis, Candida tropicalis, Cryptococcus neoformans, Nannizzia gypsea, Pichia kudriavzevii, Trichophyton rubrum]; methyl-2-[4-((allyl[2-(2,4-difluorophenyl)-2-hydroxy-3-(1H-1,2,4-triazol-1-yl)-propyl]-amino)-methyl)-benzoyloxy]-benzoate (exhibits higher activity than fluconazole) [Candida albicans]; methyl-4-((allyl[2-(2,4-difluorophenyl)-2-hydroxy-3-(1H-1,2,4-triazole-1-yl)-propyl]-amino)-methyl)-benzoate (exhibits higher activity than fluconazole) [Candida albicans, Candida parapsilosis, Cryptococcus neoformans, Nannizzia gypsea, Pichia kudriavzevii, Trichophyton rubrum]; methyl-4-((allyl[2-(2,4-difluorophenyl)-2-hydroxy-3-(1H-1,2,4-triazole-1-yl)-propyl]-amino)-methyl)-benzoate [Candida tropicalis]; is not inhibited by fluconazole, amphotericin B, 1-(1H-1,2,4-triazole-1-yl)-2-(2,4-difluorophenyl)-3-[N-allyl-N-benzyl-amino]-2-propanol, 1-(1H-1,2,4-triazole-1-yl)-2-(2,4-difluorophenyl)-3-[N-allyl-N-(2-fluorobenzyl)-amino]-2-propanol, 1-(1H-1,2,4-triazole-1-yl)-2-(2,4-difluorophenyl)-3-[N-allyl-N-(3-fluorobenzyl)-amino]-2-propanol, 1-(1H-1,2,4-triazole-1-yl)-2-(2,4-difluorophenyl)-3-[N-allyl-N-(4-fluorobenzyl)-amino]-2-propanol, 1-(1H-1,2,4-triazole-1-yl)-2-(2,4-difluorophenyl)-3-[N-allyl-N-(2-chlorobenzyl)-amino]-2-propanol, 1-(1H-1,2,4-triazole-1-yl)-2-(2,4-difluorophenyl)-3-[N-allyl-N-(3-chlorobenzyl)-amino]-2-propanol, 1-(1H-1,2,4-triazole-1-yl)-2-(2,4-difluorophenyl)-3-[N-allyl-N-(4-chlorobenzyl)-amino]-2-propanol, 1-(1H-1,2,4-triazole-1-yl)-2-(2,4-difluorophenyl)-3-[N-allyl-N-(2-bromobenzyl)-amino]-2-propanol, 1-(1H-1,2,4-triazole-1-yl)-2-(2,4-difluorophenyl)-3-[N-allyl-N-(4-bromobenzyl)-amino]-2-propanol, 1-(1H-1,2,4-triazole-1-yl)-2-(2,4-difluorophenyl)-3-[N-allyl-N-(2-methylbenzyl)-amino]-2-propanol, 1-(1H-1,2,4-triazole-1-yl)-2-(2,4-difluorophenyl)-3-[N-allyl-N-(4-methylbenzyl)-amino]-2-propanol, 1-(1H-1,2,4-triazole-1-yl)-2-(2,4-difluorophenyl)-3-[N-allyl-N-(4-nitrobenzyl)-amino]-2-propanol, 1-(1H-1,2,4-triazole-1-yl)-2-(2,4-difluorophenyl)-3-[N-allyl-N-(4-ethylbenzyl)-amino]-2-propanol, 1-(1H-1,2,4-triazole-1-yl)-2-(2,4-difluorophenyl)-3-[N-allyl-N-(2,4-dichlorobenzyl)-amino]-2-propanol, methyl-4-((allyl[2-(2,4-difluorophenyl)-2-hydroxy-3-(1H-1,2,4-triazole-1-yl)-propyl]-amino)-methyl)-benzoate, ethyl-4-((allyl[2-(2,4-difluorophenyl)-2-hydroxy-3-(1H-1,2,4-triazole-1-yl)-propyl]-amino)-methyl)-benzoate, isopropyl-4-((allyl[2-(2,4-difluorophenyl)-2-hydroxy-3-(1H-1,2,4-triazole-1-yl)-propyl]-amino)-methyl)-benzoate, isopropyl-4-((allyl[2-(2,4-difluorophenyl)-2-hydroxy-3-(1H-1,2,4-triazole-1-yl)-propyl]-amino)-methyl)-benzoate, isobutyl-4-((allyl[2-(2,4-difluorophenyl)-2-hydroxy-3-(1H-1,2,4-triazole-1-yl)-propyl]-amino)-methyl)-benzoate, pentyl-4-((allyl[2-(2,4-difluorophenyl)-2-hydroxy-3-(1H-1,2,4-triazole-1-yl)-propyl]-amino)-methyl)-benzoate, phenyl-4-((allyl[2-(2,4-difluorophenyl)-2-hydroxy-3-(1H-1,2,4-triazole-1-yl)-propyl]-amino)-methyl)-benzoate, 3-nitrophenyl-4-((allyl[2-(2,4-difluorophenyl)-2-hydroxy-3-(1H-1,2,4-triazol-1-yl)-propyl]-amino)-methyl)-benzoate, 4-nitrophenyl-4-((allyl[2-(2,4-difluorophenyl)-2-hydroxy-3-(1H-1,2,4-triazol-1-yl)-propyl]-amino)-methyl)-benzoate, 4-chlorophenyl-4-((allyl[2-(2,4-difluorophenyl)-2-hydroxy-3-(1H-1,2,4-triazol-1-yl)-propyl]-amino)-methyl)-benzoate, methyl-2-[4-((allyl[2-(2,4-difluorophenyl)-2-hydroxy-3-(1H-1,2,4-triazol-1-yl)-propyl]-amino)-methyl)-benzoyloxy]-benzoate or 4-(propoxycarbonyl)-phenyl-[4-((allyl[2-(2,4-difluorophenyl)-2-hydroxy-3-(1H-1,2,4-triazol-1-yl)propyl]amino)methyl)]benzoate [Aspergillus fumigatus]
Inhibitors (-): inhibition of CYP51 involves a coordination bond with iron of the heme group, the hydrophilic H-bonding region, the hydrophobic region, and the narrow hydrophobic cleft [Candida albicans, Candida parapsilosis, Candida tropicalis, Cryptococcus neoformans, Nannizzia gypsea, Pichia kudriavzevii]; pentyl-4-((allyl[2-(2,4-difluorophenyl)-2-hydroxy-3-(1H-1,2,4-triazole-1-yl)-propyl]-amino)-methyl)-benzoate (exhibits higher activity than fluconazole) [Pichia kudriavzevii, Trichophyton rubrum]; phenyl-4-((allyl[2-(2,4-difluorophenyl)-2-hydroxy-3-(1H-1,2,4-triazole-1-yl)-propyl]-amino)-methyl)-benzoate (exhibits higher activity than fluconazole) [Pichia kudriavzevii]; terbinafine [Aspergillus fumigatus, Candida albicans, Candida parapsilosis, Candida tropicalis, Cryptococcus neoformans, Nannizzia gypsea, Pichia kudriavzevii, Trichophyton rubrum]; voriconazole [Aspergillus fumigatus, Candida albicans, Candida parapsilosis, Candida tropicalis, Cryptococcus neoformans, Nannizzia gypsea, Pichia kudriavzevii, Trichophyton rubrum]
Names used: CYP51 [Pichia kudriavzevii, Candida albicans, Candida tropicalis, Cryptococcus neoformans, Candida parapsilosis, Aspergillus fumigatus, Trichophyton rubrum, Nannizzia gypsea]; cytochrome P450 14alpha-demethylase [Pichia kudriavzevii, Candida albicans, Candida tropicalis, Cryptococcus neoformans, Candida parapsilosis, Aspergillus fumigatus, Trichophyton rubrum, Nannizzia gypsea]

Krishnan-Natesan, S.; Chandrasekar, P.H.; Alangaden, G.J.; Manavathu, E.K. Molecular characterisation of cyp51A and cyp51B genes coding for P450 14alpha-lanosterol demethylases A (CYP51Ap) and B (CYP51Bp) from voriconazole-resistant laboratory isolates of Aspergillus flavus (2008), Int. J. Antimicrob. Agents, 32, 519-524.
Organisms: Aspergillus flavus
Protein: voriconazole-resistant clinical isolates and voriconazole-susceptible parent strain X26728
Inhibitors (-): Amphotericin B; itraconazole; posaconazole; ravuconazole; voriconazole
Variants: H399P/D411N (CYP51Ap mutant of voriconazole-resistant clinical isolate, shows higher minimum inhibitory concentration of voriconazole compared with the drug-susceptible parent); K197N (CYP51Ap mutant of voriconazole-resistant clinical isolate, shows higher minimum inhibitory concentration of voriconazole compared with the drug-susceptible parent); K197N/D282E/M288L (CYP51Ap mutant of voriconazole-resistant clinical isolate, shows higher minimum inhibitory concentration of voriconazole compared with the drug-susceptible parent); T454P/T486P (CYP51Ap mutant of voriconazole-resistant clinical isolate, shows higher minimum inhibitory concentration of voriconazole compared with the drug-susceptible parent); Y132N/T469S (CYP51Ap mutant of voriconazole-resistant clinical isolate, shows higher minimum inhibitory concentration of voriconazole compared with the drug-susceptible parent)
Names used: CYP51Ap; CYP51Bp; P450 14alpha-lanosterol demethylases A; P450 14alpha-lanosterol demethylases B

Konkle, M.E.; Hargrove, T.Y.; Kleshchenko, Y.Y.; von Kries, J.P.; Ridenour, W.; Uddin, M.J.; Caprioli, R.M.; Marnett, L.J.; Nes, W.D.; Villalta, F.; Waterman, M.R.; Lepesheva, G.I. Indomethacin amides as a novel molecular scaffold for targeting Trypanosoma cruzi sterol 14alpha-demethylase (2009), J. Med. Chem., 52, 2846-2853.
Organisms: Trypanosoma cruzi
Substrates and products: 24-methylenedihydrolanosterol + [reduced NADPH-hemoprotein reductase] + O2 -> ? + [oxidized NADPH-hemoprotein reductase] + H2O (preferred substrate); lanosterol + [reduced NADPH-hemoprotein reductase] + O2 -> ? + [oxidized NADPH-hemoprotein reductase] + H2O
Cofactors: cytochrome P450
Metals and ions: Iron
Inhibitors (-): 2-phenyl-N-pyridin-4-ylbutanamide; 2-[1-[(4-chlorophenyl)carbonyl]-5-methoxy-2-methyl-1H-indol-3-yl]-N-(1-pyridin-4-ylethyl)acetamide; 2-[1-[(4-chlorophenyl)carbonyl]-5-methoxy-2-methyl-1H-indol-3-yl]-N-(2-phenylpropyl)acetamide (most potent inhibitor, antiparasitic activities at concentrations less than 0.01 mM); 2-[1-[(4-chlorophenyl)carbonyl]-5-methoxy-2-methyl-1H-indol-3-yl]-N-(2-pyridin-3-ylethyl)acetamide; 2-[1-[(4-chlorophenyl)carbonyl]-5-methoxy-2-methyl-1H-indol-3-yl]-N-(pyridin-2-ylmethyl)acetamide; 2-[1-[(4-chlorophenyl)carbonyl]-5-methoxy-2-methyl-1H-indol-3-yl]-N-(pyridin-4-ylmethyl)acetamide; 2-[1-[(4-chlorophenyl)carbonyl]-5-methoxy-2-methyl-1H-indol-3-yl]-N-pyridin-2-ylacetamide; 2-[1-[(4-chlorophenyl)carbonyl]-5-methoxy-2-methyl-1H-indol-3-yl]-N-pyridin-3-ylacetamide; 2-[1-[(4-chlorophenyl)carbonyl]-5-methoxy-2-methyl-1H-indol-3-yl]-N-pyrimidin-2-ylacetamide; 2-[1-[(4-chlorophenyl)carbonyl]-5-methoxy-2-methyl-1H-indol-3-yl]-N-[(6-chloropyridin-3-yl)methyl]acetamide; 2-[1-[(4-chlorophenyl)carbonyl]-5-methoxy-2-methyl-1H-indol-3-yl]-N-[2-(3-chlorophenyl)ethyl]acetamide (most potent inhibitor, antiparasitic activities at concentrations less than 0.01 mM); 2-[1-[(4-chlorophenyl)carbonyl]-5-methoxy-2-methyl-1H-indol-3-yl]-N-[[6-(trifluoromethyl)pyridin-3-yl]methyl]acetamide; 3-(2-furyl)-5,6-dihydroimidazo[2,1-b][1,3]thiazole (most potent inhibitor); 3-benzyl-1-pyridin-4-ylpyrrolidine-2,5-dione; 3-methyl-4-nitro-N-pyridin-4-ylbenzamide; 3-oxo-N-pyridin-4-yl-3H-benzo[f]chromene-2-carboxamide; 3-thien-2-yl-5,6-dihydroimidazo[2,1-b][1,3]thiazole; N-pyridin-4-yl-9H-xanthene-9-carboxamide (strongest binding compound); Nalpha-[(4-methylcyclohexyl)carbonyl]-N-pyridin-4-yltryptophanamide (strongest binding compound)
Source tissue: amastigote; trypomastigote
Cloning: subcloned into the pCW vector (Nde I/Hind III cloning sites) and expressed in Escherichia coli
Names used: CYP51

Sen, K.; Hackett, J.C. Molecular oxygen activation and proton transfer mechanisms in lanosterol 14alpha-demethylase catalysis (2009), J. Phys. Chem. B, 113, 8170-8182.
Organisms: Mycobacterium tuberculosis, Mycobacterium tuberculosis H37Rv
Protein: cyp51 (P9WPP9) [Mycobacterium tuberculosis, Mycobacterium tuberculosis H37Rv]
Substrates and products: estriol + [reduced NADPH-hemoprotein reductase] + O2 -> ? + [oxidized NADPH-hemoprotein reductase] + H2O [Mycobacterium tuberculosis, Mycobacterium tuberculosis H37Rv]; lanosterol + [reduced NADPH-hemoprotein reductase] + O2 -> ? + [oxidized NADPH-hemoprotein reductase] + H2O [Mycobacterium tuberculosis, Mycobacterium tuberculosis H37Rv]
Metals and ions: Iron [Mycobacterium tuberculosis]
Function: physiological function (two distinct hydrogen-bond networks with the propensity to shuttle protons to the peroxo species in the CYP51 catalytic cycle. The first network is characterized by hydrogen-bonding between the His259, Thr260OH, and distal O2 atom. This hydrogen-bond network can catalyze the formation of compound 0 with a slightly higher barrier and comparable exothermicity to that of the Asp251-H2O-Thr252 shuttle of CYP101. Pursuit of a heterolytic O-O cleavage mechanism for the subsequent formation of compound I is unsuccessful, and exploration of a mechanism initiated by Op-Od bond homolysis realizes an endothermic reaction. Disruption of the His259H+-Thr260OH hydrogen bond followed by the influx of water into the active site and the evolution of an apparent second proton-transfer network, connecting the distal O2 atom to His259H+ and Glu173 via four water molecules. In this configuration of the active site, the peroxo intermediate has an unprecedented triradicaloid electronic structure with either two parallel or antiparallel electrons localized to the FeO2 unit, while a third resides on the protonated Glu173 side chain. This electronic structure is a direct result of the local hydrogen bond and electrostatic environment contributed by the enzyme interior, illustrating an important role for the protein environment to tune the electronic structure of the peroxo intermediate. Protonation of this residue gives rise to a peroxo intermediate with an electronic structure reflecting a potentially less reactive oxyferrous species in the catalytic core) [Mycobacterium tuberculosis]
Names used: CYP51 [Mycobacterium tuberculosis]; lanosterol 14alpha-demethylase [Mycobacterium tuberculosis]

Warrilow, A.; Ugochukwu, C.; Lamb, D.; Kelly, D.; Kelly, S. Expression and characterization of CYP51, the ancient sterol 14-demethylase activity for cytochromes P450 (CYP), in the white-rot fungus Phanerochaete chrysosporium (2008), Lipids, 43, 1143-1153.
Organisms: Phanerodontia chrysosporium
Protein: ERG11 (Q68HC3)
Cofactors: cytochrome P450
Inhibitors (-): (2R,4S)-ketoconazole; clotrimazole; fluconazole; itraconazole; voriconazole
Function: physiological function (complementation of a conditional knock-down mutant of yeast CYP51. The CYP51 protein exhibits high affinity for azole antifungal compounds)
Subunits: x * 63000, SDS-PAGE
Molecular weight: 62000 Da (sequence analysis); 63000 Da (x * 63000, SDS-PAGE)
pI: 6.27 (sequence analysis)
Storage: -80°C
Cloning: cloned from a cDNA library into pGEMT-Easy vector. The pCWori+ vector transformed into Escherichia coli strain DH5alpha. Expressed in yeast YUG73 from pYES2.1 vector
Purification: by Ni2+-NTA affinity chromatography, more than 90% pure
Names used: CYP51; sterol 14alpha-demethylase